Organism: Helicobacter pylori (strain DSM 105292 / G27)

Sub-pathway: AMP from ADP
Step 1 of 1: Adenylate kinase, gene adk (HPG27_578), UniProt B5Z6Y9, EC 2.7.4.3
  AMP + ATP = 2 ADP [RHEA:12973]
  Location: Cytoplasm
  Function: Catalyzes the reversible transfer of the terminal phosphate group between ATP and AMP. Plays an important role in cellular energy homeostasis and in adenine nucleotide metabolism.
  Evidence for the pathway: by sequence model

Sub-pathway: AMP from adenine
Step 1 of 1: Adenine phosphoribosyltransferase, gene apt (HPG27_531), UniProt B5Z6U3, EC 2.4.2.7
  AMP + diphosphate = 5-phospho-alpha-D-ribose 1-diphosphate + adenine [RHEA:16609]
  Location: Cytoplasm
  Function: Catalyzes a salvage reaction resulting in the formation of AMP, that is energically less costly than de novo synthesis.
  Evidence for the pathway: by sequence model

Pathway: AMP biosynthesis via salvage pathway (purine metabolism) in Helicobacter pylori (strain DSM 105292 / G27).
